Type II inositol 1,4,5-trisphosphate 5-phosphatase (gene INPP5B, UniProt P32019, HMDBP01860, locus 1p34); also called 5PTase, 75 kDa inositol polyphosphate-5-phosphatase, Phosphoinositide 5-phosphatase

Organism: Homo sapiens
EC: 3.1.3.36, 3.1.3.56
Location: Cytoplasmic
General function: Involved in inositol or phosphatidylinositol phosphatase activity
Specific function: Hydrolyzes phosphatidylinositol 4,5-bisphosphate (PtIns(4,5)P2) and the signaling molecule phosphatidylinositol 1,4,5-trisphosphate (PtIns(1,4,5)P3), and thereby modulates cellular signaling events.
Domains: Exo_endo_phos (PF03372), RhoGAP (PF00620)

Reactions:
1-phosphatidyl-1D-myo-inositol 4,5-bisphosphate + Water = 1-phosphatidyl-1D-myo-inositol 4-phosphate + Phosphate (experimental data)
1-Phosphatidyl-D-myo-inositol 4,5-bisphosphate + Water = 1-Phosphatidyl-1D-myo-inositol 4-phosphate + Phosphate (experimental data; R04404)

Pathways:
Inositol phosphate metabolism (map00562); Phosphatidylinositol signaling system (map04070)

Associated metabolites:
Calcium; Phosphate; Water

Gene Ontology:
Biological process: regulation of small GTPase mediated signal transduction; regulation of protein processing; phosphatidylinositol dephosphorylation; small GTPase mediated signal transduction; phosphatidylinositol phosphorylation; sperm motility; spermatogenesis
Cellular component: integral to membrane; cytosol; membrane; Golgi apparatus; endoplasmic reticulum-Golgi intermediate compartment; early endosome membrane; phagocytic vesicle membrane; microtubule cytoskeleton
Component: cell part; intracellular
Function: inositol or phosphatidylinositol phosphatase activity; hydrolase activity, acting on ester bonds; catalytic activity; hydrolase activity; phosphoric ester hydrolase activity; phosphatase activity
Molecular function: phosphatidylinositol-4,5-bisphosphate 5-phosphatase activity; inositol-1,4,5-trisphosphate 5-phosphatase activity; metal ion binding
Process: signal transduction; regulation of cellular process; biological regulation; regulation of biological process

References:
PMID 15489334, PMID 16710414, PMID 17974005, PMID 7721860, PMID 1718960